Regulon: NtrC regulon
Species: Dechloromonas aromatica RCB
Database: RegPrecise 3
Biological process: Nitrogen assimilation
Effector: Phosphorylated NtrB, signal histidine kinase
Regulator family: Fis
Regulator locus tag: Daro_3758
Regulog: NtrC - Various betaproteobacteria
Regulator type: Transcription factor
Regulation mode: activator (repressor)
Size: 12 genes in 5 operons
Method: comparative genomics reconstruction; positions are relative to the first gene's start codon

Regulated operons:
Operon glnA-ntrZ
  Sites: TGCACCAAAATAGTGCG at -214 (score 5.7); TGCACGATCGTGGTGCA at -183 (score 5)
  glnA (Daro_3763): Glutamine synthetase type I (EC 6.3.1.2)
  ntrZ (Daro_3762): Conserved hypothetical signal peptide protein
Operon amtB2
  Sites: TGCACCAAACAGGTGCT at -119 (score 4.9); TGCACTGGAATGGTGCT at -53 (score 4.8)
  amtB2 (Daro_3703): Ammonium transporter
Operon nasD-nasE-Daro_0818-narK
  Site: TGCACGAATTTGGTGCG at -199 (score 5.3)
  nasD (Daro_0816): Nitrite reductase, large subunit (EC 1.7.1.4)
  nasE (Daro_0817): Nitrite reductase, small subunit (EC 1.7.1.4)
  Daro_0818: Hypothetical protein
  narK (Daro_0819): Nitrate/nitrite antiporter
Operon ntrB-ntrC
  Site: TGCACCAATACGGTGCG at -204 (score 5.6)
  ntrB (Daro_3759): Nitrogen regulation protein NR(II) (EC 2.7.3.-)
  ntrC (Daro_3758): Nitrogen regulation protein NR(I), Fis family
Operon CHP02001-glnK-amtB
  Site: CGCACAGTTTTGGTGCG at -148 (score 5)
  CHP02001 (Daro_0052): Conserved hypothetical protein CHP02001
  glnK (Daro_0053): Nitrogen regulatory protein P-II
  amtB (Daro_0054): Ammonium transporter
